Proposed schematic model of hormone interactions during bud dormancy induction and release in woody perennials
Hormonal Orchestration of Bud Dormancy Cycle in Deciduous Woody Perennials. Jianyang Liu, et al. Front Plant Sci. 2019;10:1136. PMC6759871, F2

Proposed schematic model of hormone interactions during bud dormancy induction and release in woody perennials. Solid arrows and lines indicate actions or interactions among hormones, pathways, and environmental cues that have been documented in the literature. Red color indicates the substance or process that induces dormancy, and green color indicates those that promote dormancy release. Both SD photoperiod and low temperature induce CBF, which directly promotes the expression of DAM genes. DAM proteins regulate dormancy through ABA-dependent and ABA-independent pathways. In the former pathway, accumulation of DAMs reduces GA level, thus activating DELLA and subsequently XERICO proteins, which in turn promotes ABA synthesis. DAM genes can also upregulate ABA levels through upregulating the gene encoding NCED, a key enzyme in ABA synthesis. In addition to the control of DAMs over ABA biosynthesis and signaling, ABA can also negatively regulate the expression of DAM genes through SnRK2 and the ABA signaling component AREB. This pathway probably serves as a negative feedback regulation mechanism. In the ABA-independent regulation pathway, DAM proteins induce dormancy through negative regulation of FT, which in turn prevents CCG-mediated dormancy release. ABA can also repress CCG and inhibit the mitotic cell division. ABA was also found to suppress the intercellular communication during dormancy by enhancing the expression of callose synthase, leading to callose deposition and blockage of plasmodesmata. This alteration of plasmodesmata during dormancy is reversed by GA as buds transition to bud break. GAs induce the expression of glucanases which degrade callose, allowing for the passage of sugars and other growth-promoting factors. Under SD conditions, GA biosynthesis is inhibited through phytochrome and phytochrome-interacting factors. ET is induced by SD and has a negative impact on GA biosynthesis and signaling, which nominates it as a dormancy inducer. However, ET also inhibits ABA synthesis and signaling and negatively regulates CBF through activation of EIN3, which is also subject to the regulation of JA through JAZ proteins. JA induces bud dormancy by targeting JAZ proteins for degradation via the ubiquitination/26S proteasome, which in turn releases MYC2 and ICE1 from repression. Both MYC2 and ICE1 activate the expression of CBF. CK can repress ABA and promote dormancy release through inducing the expression of CCGs. IAA facilitates dormancy release through promoting GA biosynthesis and callose degradation. ABA, abscisic acid; CBF, C-repeat binding factor; CCG, cell cycle gene; CK, cytokinin; ET, ethylene; EIN3, ETHYLENE INSENSITIVE 3; FT, flowering locus T; GA, gibberellins; JA, jasmonates; IAA, indole-3-acetic acid; SD, short day; NCED, 9-cis-epoxycarotenoid dioxygenase; DAM, dormancy-associated MADS.
